EC 4.2.1.123: tetrahymanol synthase

Reaction catalysed:
- tetrahymanol = squalene + H2O
Other names: squalene--tetrahymanol cyclase
Comments:
- The reaction occurs in the reverse direction.
Class: Lyases (EC 4.-.-.-) > Carbon-oxygen lyases (EC 4.2.-.-) > Hydro-lyases (EC 4.2.1.-)
Rhea reactions: tetrahymanol = squalene + H2O (RHEA:30675)

Swiss-Prot proteins (1 in 1 organisms):
- Tetrahymena thermophila (strain SB210): THC1 (Q24FB1)
